Organism: Shewanella baltica OS155
Source: RegPrecise 3
Regulator type: Transcription factor
Regulation mode: repressor
Size: 2 genes in 2 operons
Method: comparative genomics reconstruction; positions are relative to the first gene's start codon

Regulated operons:
Operon gntU
  Sites: TCATATTACGGGTAACATGT at -74 (score 5.6); ACATGTTACCGGTAACCTAC at -60 (score 5.7)
  gntU (Sbal_4088): Low-affinity gluconate/H+ symporter GntU
Operon gntK
  Sites: GTAGGTTACCGGTAACATGT at -30 (score 5.7); ACATGTTACCCGTAATATGA at -16 (score 5.6)
  gntK (Sbal_4087): Gluconokinase (EC 2.7.1.12)

Regulon: GntR regulon
Biological process: Gluconate utilization
Effector: Gluconate
Regulator family: LacI
Regulator locus tag: Sbal_4089
Regulog: GntR - Shewanellaceae
